# Rnf128 (ring finger protein 128)

Organism: Mus musculus
Source: UbiBrowser, known E3 ligase substrates

E3 family: RING

Substrates (1):
- Sirt1 (sirtuin 1): E3 ubiquitin ligase Grail promotes hepatic steatosis through Sirt1 inhibition; PMID 33771967
